Regulon: XylR regulon
Organism: Bifidobacterium angulatum DSM 20098
Source: RegPrecise 3
Regulator type: Transcription factor
Size: 3 genes in 3 operons
Method: comparative genomics reconstruction; positions are relative to the first gene's start codon
Biological process: Xylose utilization
Effector: Xylose
Regulator family: ROK
Regulator locus tag: BIFANG_00025
Regulog: XylR - Bifidobacteriaceae

Regulated operons:
Operon xylA
  Sites: TATAGTTCAACGAATTGACAAAC at -118 (score 4.9); CTTAGGTAATTCATTTTATTATC at -96 (score 4.9)
  xylA (BIFANG_00036): Xylose isomerase (EC 5.3.1.5)
Operon xylB
  Site: TATAGTTTATTCGTCTAACTATT at -71 (score 5.8)
  xylB (BIFANG_00026): Xylulose kinase (EC 2.7.1.17)
Operon xylR
  Site: AATAGTTAGACGAATAAACTATA at -119 (score 5.8)
  xylR (BIFANG_00025): Xylose repressor XylR, ROK family
